Pathway volcano plot for the consensus pathway analysis of the TCGA-ACC gene expression dataset with subgroups identified by DSCC
DSCC: disease subtyping using spectral clustering and community detection from consensus networks. Dao Tran, et al. Brief Bioinform. 2025 Nov;26(6). PMC12611214, F5

Pathway volcano plot for the consensus pathway analysis of the TCGA-ACC gene expression dataset with subgroups identified by DSCC. The x-axis shows the normalized enrichment score while the y-axis shows the minus log10 of FDR-adjusted P-value (pFDR). Each point on the figure represents a pathway or gene set. The size of a point is proportional to the number of genes in the corresponding gene set. The color of each point is determined by the normalized enrichment score. The top 20 pathways with the smallest pFDR are labeled with the pathway names
